EC 2.7.9.3: selenide, water dikinase (BRENDA) (part 4 of 4)

Purification:
- 150fold; Salmonella enterica subsp. enterica serovar Typhimurium [Veres 1994b]
- DEAE-cellulose column chromatography, Sephacryl S-300 gel filtration, Heparin Toyopearl column chromatography, and hydroxylapatite column chromatography; Bos taurus [Zhang 2008a]
- DEAE-Sepharose chromatography is used after an ammonium sulfate fractionation step followed by phenyl-Sepharose and butyl-Sepharose chromatography; Escherichia coli [Preabrazhenskaya 2009]
- native enzyme from liver, by anion exchange chromatography, gel filtration, heparin affinity and hydroxyapatite chromatography; Bos taurus [Furumiya 2007]
- Ni-agarose column chromatography; Escherichia coli [Noinaj 2012]
- on a Ni-chelating column, the His-tag is removed by thrombin digestion, further purification by gel-filtration; Homo sapiens [Wang 2009]
- partial; Methanococcus vannielii [Kim 1995]
- recombinant C-terminally His6-tagged enzyme mutant Sephs2U60C from Escherichia coli Rosetta (DE3) pLysS by nickel affinity chromatography; Homo sapiens [Kamada 2016]
- recombinant from COS-7 cells as FLAG tagged enzyme; Mus musculus [Guimaraes 1996]
- recombinant from Escherichia coli, to homogeneity; Haemophilus influenzae [Lacourciere 1999]
- recombinant from Sf9 insect cells as N-FLAG tagged protein; Mus musculus [Kim 1997]
- recombinant His-tagged SPS1 and His-tagged SPS2 mutant Sec69Cys from Escherichia coli strain Rosetta (DE3) to homogeneity by affinity chromatography on a His-binding resin; Mus musculus [Abe 2008]
- recombinant His6-tagged enzyme from Escherichia coli strain BL21(DE3) by nickel affinity chromatography, and gel filtration; Leishmania major, Trypanosoma brucei brucei [Faim 2013]
- recombinant SelD from Escherichia coli strain BL21(DE3) to homogeneity; Trypanosoma brucei, Leishmania major [Sculaccio 2008]
- recombinant trigger factor-fused SPS2 from Escherichia coli, during purification, the N-terminal trigger factor portion is removed by proteolysis with thrombin, and the final SPS protein comprises the full-length SPS region, residues 1-336, and nine extra N-terminal residues, GSGGIEGRH, which are derived from the linker; Aquifex aeolicus [Itoh 2008]
- recombinant truncated mutant enzyme SPS-DELTAN from Escherichia coli by heat treatment at 70°C for 30 min, anion exchange and hydrophobic interaction chromatography, followed by another step of anion exchange chromatography and gel filtration; Aquifex aeolicus [Matsumoto 2008]
- recombinant wild-type and mutant enzymes from Escherichia coli strain BL21-Gold (DE3) by ammonium sulfate fractionation, dialysis, and anion exchange chromatography; Escherichia coli [Preobrazhenskaya 2013]
- recombinant wild-type enzyme from strain BL21(DE3); Escherichia coli [Kim 1995]

Application:
- medicine (Sps1 and its reaction product selenophosphate might play a role in cancer prevention and therapy when a modulation of the enzyme activity is combined with cancer therapies); Homo sapiens [Chung 2006]

Names used:
- SPS belongs to the PurM superfamily; Aquifex aeolicus [Itoh 2008]
- Bt1 (SPS2 isoform 1); Bos taurus [Zhang 2008a]
- class 2 selenophosphate synthetase; Drosophila melanogaster [Hirosawa-Takamori 2000]
- COG0709; Enterococcus faecalis [Zhang 2008b]
- dSPS2; Drosophila melanogaster [Hirosawa-Takamori 2000, Jin 2004]
- hSPS1; Homo sapiens [Wang 2009]
- LmSPS2; Leishmania major [Faim 2013]
- MMP0904 (locus name); Methanococcus maripaludis [Stock 2010]
- SelD; Mus musculus, Escherichia coli, Enterococcus faecalis, Haloarcula marismortui, Clostridioides difficile, Trypanosoma brucei, Leishmania major, Methanococcus maripaludis, Ciona intestinalis, Homo sapiens, Drosophila melanogaster, Oikopleura dioica, Molgula tectiformis, Botryllus schlosseri, Cardiocondyla obscurior [Xu 2007a, Haft 2008, Zhang 2008b, Sculaccio 2008, Stock 2010, Mariotti 2015, Preobrazhenskaya 2013, Fuessl 2014, Na 2018, Scortecci 2020, McAllister 2017]
- seld-1; Caenorhabditis elegans [Mariotti 2015]
- SELD/SPS1; Cardiocondyla obscurior [Fuessl 2014]
- SelD1; Peptoclostridium acidaminophilum [Gursinsky 2008]
- selenide water dikinase; Aquifex aeolicus, Homo sapiens, Drosophila melanogaster, Caenorhabditis elegans [Matsumoto 2008, Mariotti 2015]
- selenophosphate synthase; Aquifex aeolicus [Itoh 2008]
- selenophosphate synthetase; Haemophilus influenzae, Mus musculus, Aquifex aeolicus, Peptoclostridium acidaminophilum, Enterococcus faecalis, Trypanosoma brucei, Leishmania major, Bos taurus, Escherichia coli, Penaeus monodon, Methanococcus maripaludis, Trypanosoma brucei brucei, Ciona intestinalis, Homo sapiens, Drosophila melanogaster, Caenorhabditis elegans, Oikopleura dioica, Molgula tectiformis, Botryllus schlosseri, Cardiocondyla obscurior, Trypanosoma cruzi, Clostridioides difficile [Ogasawara 2005, Xu 2007a, Matsumoto 2008, Gursinsky 2008, Zhang 2008b, Sculaccio 2008, Furumiya 2007, Preabrazhenskaya 2009, Yeh 2012, Noinaj 2012, Costa 2011, Stock 2010, Faim 2013, Mariotti 2015, Preobrazhenskaya 2013, Fuessl 2014, Li 2016, Scortecci 2020, da Silva 2020, McAllister 2017]
- selenophosphate synthetase 1; Mus musculus, Homo sapiens, Drosophila melanogaster [Xu 2007a, Chung 2006, Shim 2009, Wang 2009, Kim 2010, Lee 2011, Tobe 2016]
- selenophosphate synthetase 2; Mus musculus, Drosophila melanogaster, Bos taurus, Homo sapiens, Escherichia coli, Caenorhabditis elegans [Kim 1999, Jin 2004, Xu 2007a, Zhang 2008a, Xu 2007b, Abe 2008, Pappas 2008, Hoffmann 2007, Xu 2007c, Yoo 2007]
- selenophosphate synthetase-1; Gallus gallus [Han 2012]
- SEP synthetase; Bos taurus [Zhang 2008a]
- SEPHS/SPS; Trypanosoma cruzi, Leishmania major, Trypanosoma brucei brucei [da Silva 2020]
- Sephs2; Homo sapiens [Kamada 2016, Mariotti 2015, Oudouhou 2017, Na 2018]
- SirA-like protein; Enterococcus faecalis [Zhang 2008b]
- SPS; Aquifex aeolicus, Bos taurus, Escherichia coli, Penaeus monodon, Leishmania major, Trypanosoma brucei brucei, Mus musculus, Ciona intestinalis, Caenorhabditis elegans, Oikopleura dioica, Molgula tectiformis, Botryllus schlosseri [Matsumoto 2008, Itoh 2008, Furumiya 2007, Preabrazhenskaya 2009, Yeh 2012, Noinaj 2012, Faim 2013, Tobe 2016, Mariotti 2015, Preobrazhenskaya 2013]
- SPS 1; Drosophila melanogaster [Lee 2011]
- SPS-1; Gallus gallus [Han 2012]
- SPS1; Homo sapiens, Mus musculus, Drosophila melanogaster, Cardiocondyla obscurior [Tamura 2004, Xu 2007a, Chung 2006, Tobe 2016, Mariotti 2015, Fuessl 2014]
- SPS1 (isoform); Homo sapiens [Kim 2010]
- SPS1/SelD; Drosophila melanogaster [Shim 2009]
- Sps2; Homo sapiens, Mus musculus, Bos taurus, Escherichia coli, Caenorhabditis elegans, Drosophila melanogaster [Guimaraes 1996, Kim 1999, Tamura 2004, Xu 2007a, Zhang 2008a, Xu 2007b, Abe 2008, Pappas 2008, Hoffmann 2007, Xu 2007c, Yoo 2007, Mariotti 2015, Li 2016]
- Sps2 (isoform); Trypanosoma brucei [Costa 2011]
- TbSPS2; Trypanosoma brucei brucei [Faim 2013]

References:
[Veres 1994b] Veres, Z.; Stadtman, T.C. A purified selenophosphate-dependent enzyme from Salmonella typhimurium catalyzes the replacement of sulfur in 2-thiouridine residues in tRNAs with selenium (1994), Proc. Natl. Acad. Sci. USA, 91, 8092-8096.
[Kim 1995] Kim, I.Y.; Stadtman, T.C. Selenophosphate synthetase: detection in extracts of rat tissues by immunoblot assay and partial purification of the enzyme from the archaeon Methanococcus vannielii (1995), Proc. Natl. Acad. Sci. USA, 92, 7710-7713.
[Kim 1997] Kim, I.Y.; Guimaraes, M.J.; Zlotnik, A.; Bazan, J.F.; Stadtman, T.C. Fetal mouse selenophosphate synthetase 2 (SPS2): Characterization of the cysteine mutant form overproduced in a baculovirus-insect cell system (1997), Proc. Natl. Acad. Sci. USA, 94, 418-421.
[Lacourciere 1999] Lacourciere, G.M.; Stadtman, T.C. Catalytic properties of selenophosphate synthetases: comparison of the selenocysteine-containing enzyme from Haemophilus influenzae with the corresponding cysteine-containing enzyme from Escherichia coli (1999), Proc. Natl. Acad. Sci. USA, 96, 44-48.
[Guimaraes 1996] Guimaraes, M.J.; Peterson, D.; Vicari, A.; Cocks, B.G.; Copeland, N.G.; Gilbert, D.J.; Jenkins, N.A.; Ferrick, D.A.; Kastelein, R.A.; Bazan, J.F.; Zlotnik, A. Identification of a novel selD homolog from eukaryotes, bacteria, and archaea: Is there an autoregulatory mechanism in selenocysteine metabolism? (1996), Proc. Natl. Acad. Sci. USA, 93, 15086-15091.
[Hirosawa-Takamori 2000] Hirosawa-Takamori, M.; Jackle, H.; Vorbruggen, G. The class 2 selenophosphate synthetase gene of Drosophila contains a functional mammalian-type SECIS (2000), EMBO Rep., 1, 441-446.
[Kim 1999] Kim, T.S.; Yu, M.H.; Chung, Y.W.; Kim, J.; Choi, E.J.; Ahn, K.; Kim, I.Y. Fetal mouse selenophosphate synthetase 2 (SPS2): biological activities of mutant forms in Escherichia coli (1999), Mol. Cells, 9, 422-428.
[Jin 2004] Jin, J.S.; Baek, S.; Lee, H.; Oh, M.Y.; Koo, Y.E.; Shim, M.S.; Kwon, S.Y.; Jeon, I.; Park, S.Y.; Baek, K.; Yoo, M.A.; Hatfield, D.L.; Lee, B.J. A DNA replication-related element downstream from the initiation site of Drosophila selenophosphate synthetase 2 gene is essential for its transcription (2004), Nucleic Acids Res., 32, 2482-2493.
[Tamura 2004] Tamura, T.; Yamamoto, S.; Takahata, M.; Sakaguchi, H.; Tanaka, H.; Stadtman, T.C.; Inagaki, K. Selenophosphate synthetase genes from lung adenocarcinoma cells: Sps1 for recycling L-selenocysteine and Sps2 for selenite assimilation (2004), Proc. Natl. Acad. Sci. USA, 101, 16162-16167.
[Ogasawara 2005] Ogasawara, Y.; Lacourciere, G.M.; Ishii, K.; Stadtman, T.C. Characterization of potential selenium-binding proteins in the selenophosphate synthetase system (2005), Proc. Natl. Acad. Sci. USA, 102, 1012-1016.
[Xu 2007a] Xu, X.M.; Carlson, B.A.; Irons, R.; Mix, H.; Zhong, N.; Gladyshev, V.N.; Hatfield, D.L. Selenophosphate synthetase 2 is essential for selenoprotein biosynthesis (2007), Biochem. J., 404, 115-120.
[Chung 2006] Chung, H.J.; Yoon, S.I.; Shin, S.H.; Koh, Y.A.; Lee, S.J.; Lee, Y.S.; Bae, S. p53-mediated enhancement of radiosensitivity by selenophosphate synthetase 1 overexpression (2006), J. Cell. Physiol., 209, 131-141.
[Zhang 2008a] Zhang, C.; Meng, Q.; Gai, J.; Yu, D. Cloning and functional characterization of an O-acetylserine(thiol)lyase-encoding gene in wild soybean (Glycine soja) (2008), Mol. Biol. Rep., 35, 527-534.
[Matsumoto 2008] Matsumoto, E.; Sekine, S.; Akasaka, R.; Otta, Y.; Katsura, K.; Inoue, M.; Kaminishi, T.; Terada, T.; Shirouzu, M.; Yokoyama, S. Structure of an N-terminally truncated selenophosphate synthetase from Aquifex aeolicus (2008), Acta Crystallogr. Sect. F, F64, 453-458.
[Gursinsky 2008] Gursinsky, T.; Groebe, D.; Schierhorn, A.; Jaeger, J.; Andreesen, J.R.; Soehling, B. Factors and selenocysteine insertion sequence requirements for the synthesis of selenoproteins from a gram-positive anaerobe in Escherichia coli (2008), Appl. Environ. Microbiol., 74, 1385-1393.
[Haft 2008] Haft, D.H.; Self, W.T. Orphan SelD proteins and selenium-dependent molybdenum hydroxylases (2008), Biol. Direct, 3, 4.
[Xu 2007b] Xu, X.M.; Carlson, B.A.; Zhang, Y.; Mix, H.; Kryukov, G.V.; Glass, R.S.; Berry, M.J.; Gladyshev, V.N.; Hatfield, D.L. New developments in selenium biochemistry: selenocysteine biosynthesis in eukaryotes and archaea (2007), Biol. Trace Elem. Res., 119, 234-241.
[Abe 2008] Abe, K.; Mihara, H.; Nishijima, Y.; Kurokawa, S.; Esaki, N. Functional analysis of two homologous mouse selenophosphate synthetases (2008), Biomed. Res. Trace Elem., 19, 76-79.
[Zhang 2008b] Zhang, Y.; Turanov, A.A.; Hatfield, D.L.; Gladyshev, V.N. In silico identification of genes involved in selenium metabolism: evidence for a third selenium utilization trait (2008), BMC Genomics, 9, 251.
[Pappas 2008] Pappas, A.C.; Zoidis, E.; Surai, P.F.; Zervas, G. Selenoproteins and maternal nutrition (2008), Comp. Biochem. Physiol. B, 151, 361-372.
[Itoh 2008] Itoh, Y.; Sekine, S.I.; Matsumoto, E.; Akasaka, R.; Takemoto, C.; Shirouzu, M.; Yokoyama, S. Structure of selenophosphate synthetase essential for selenium incorporation into proteins and RNAs (2008), J. Mol. Biol., 385, 1456-1469.
[Sculaccio 2008] Sculaccio, S.A.; Rodrigues, E.M.; Cordeiro, A.T.; Magalhaes, A.; Braga, A.L.; Alberto, E.E.; Thiemann, O.H. Selenocysteine incorporation in kinetoplastid: selenophosphate synthetase (SELD) from Leishmania major and Trypanosoma brucei (2008), Mol. Biochem. Parasitol., 162, 165-171.
[Furumiya 2007] Furumiya, K.; Kanaya, K.; Tanabe, K.; Tanaka, Y.; Mizutani, T. Active bovine selenophosphate synthetase 2, not having selenocysteine (2007), Mol. Biol. Rep., 35, 541-549.
[Hoffmann 2007] Hoffmann, P.R.; Hoege, S.C.; Li, P.A.; Hoffmann, F.W.; Hashimoto, A.C.; Berry, M.J. The selenoproteome exhibits widely varying, tissue-specific dependence on selenoprotein P for selenium supply (2007), Nucleic Acids Res., 35, 3963-3973.
[Xu 2007c] Xu, X.; Carlson, B.A.; Mix, H.; Zhang, Y.; Saira, K.; Glass, R.S.; Berry, M.J.; Gladyshev, V.N.; Hatfield, D.L. Biosynthesis of selenocysteine on its tRNA in eukaryotes (2007), PLoS Biol., 5, 96-105.
[Yoo 2007] Yoo, M.H.; Xu, X.M.; Turanov, A.A.; Carlson, B.A.; Gladyshev, V.N.; Hatfield, D.L. A new strategy for assessing selenoprotein function: siRNA knockdown/knock-in targeting the 3'-UTR (2007), RNA, 13, 921-929.
[Preabrazhenskaya 2009] Preabrazhenskaya, Y.V.; Kim, I.Y.; Stadtman, T.C. Binding of ATP and its derivatives to selenophosphate synthetase from Escherichia coli (2009), Biochemistry (Moscow), 74, 910-916.
[Shim 2009] Shim, M.S.; Kim, J.Y.; Jung, H.K.; Lee, K.H.; Xu, X.M.; Carlson, B.A.; Kim, K.W.; Kim, I.Y.; Hatfield, D.L.; Lee, B.J. Elevation of glutamine level by selenophosphate synthetase 1 knockdown induces megamitochondrial formation in Drosophila cells (2009), J. Biol. Chem., 284, 32881-32894.
[Wang 2009] Wang, K.T.; Wang, J.; Li, L.F.; Su, X.D. Crystal structures of catalytic intermediates of human selenophosphate synthetase 1 (2009), J. Mol. Biol., 390, 747-759.
[Kim 2010] Kim, J.Y.; Lee, K.H.; Shim, M.S.; Shin, H.; Xu, X.M.; Carlson, B.A.; Hatfield, D.L.; Lee, B.J. Human selenophosphate synthetase 1 has five splice variants with unique interactions, subcellular localizations and expression patterns (2010), Biochem. Biophys. Res. Commun., 397, 53-58.
[Han 2012] Han, Y.H.; Zhang, Z.W.; Shao, C.; Li, S.; Xu, S.W.; Wang, X.L. The expression of chicken selenoprotein W, selenocysteine-synthase (SecS), and selenophosphate synthetase-1 (SPS-1) in CHO-K1 cells (2012), Biol. Trace Elem. Res., 148, 61-68.
[Lee 2011] Lee, K.H.; Shim, M.S.; Kim, J.Y.; Jung, H.K.; Lee, E.; Carlson, B.A.; Xu, X.M.; Park, J.M.; Hatfield, D.L.; Park, T.; Lee, B.J. Drosophila selenophosphate synthetase 1 regulates vitamin B6 metabolism: prediction and confirmation (2011), BMC Genomics, 12, 426.
[Yeh 2012] Yeh, M.S.; Huang, C.J.; Guo, C.H.; Liu, K.F.; Tsai, I.H.; Cheng, W. Identification and cloning of a selenophosphate synthetase (SPS) from tiger shrimp, Penaeus monodon, and its transcription in relation to molt stages and following pathogen infection (2012), Dev. Comp. Immunol., 36, 21-30.
[Noinaj 2012] Noinaj, N.; Wattanasak, R.; Lee, D.Y.; Wally, J.L.; Piszczek, G.; Chock, P.B.; Stadtman, T.C.; Buchanan, S.K. Structural insights into the catalytic mechanism of Escherichia coli selenophosphate synthetase (2012), J. Bacteriol., 194, 499-508.
[Costa 2011] Costa, F.C.; Oliva, M.A.; de Jesus, T.C.; Schenkman, S.; Thiemann, O.H. Oxidative stress protection of Trypanosomes requires selenophosphate synthase (2011), Mol. Biochem. Parasitol., 180, 47-50.
[Stock 2010] Stock, T.; Selzer, M.; Rother, M. In vivo requirement of selenophosphate for selenoprotein synthesis in archaea (2010), Mol. Microbiol., 75, 149-160.
[Faim 2013] Faim, L.M.; Rosa e Silva, I.; Bertacine Dias, M.V.; DMuniz Pereira, H.; Brandao-Neto, J.; Alves da Silva, M.T.; Thiemann, O.H. Crystallization and preliminary X-ray diffraction analysis of selenophosphate synthetases from Trypanosoma brucei and Leishmania major (2013), Acta Crystallogr. Sect. F, 69, 864-867.
[Tobe 2016] Tobe, R.; Carlson, B.A.; Huh, J.H.; Castro, N.P.; Xu, X.M.; Tsuji, P.A.; Lee, S.G.; Bang, J.; Na, J.W.; Kong, Y.Y.; Beaglehole, D.; Southon, E.; Seifried, H.; Tessarollo, L.; Salomon, D.S.; Schweizer, U.; Gladyshev, V.N.; Hatfield, D.L.; Lee, B.J. Selenophosphate synthetase 1 is an essential protein with roles in regulation of redox homoeostasis in mammals (2016), Biochem. J., 473, 2141-2154.
[Kamada 2016] Kamada, S.; Okugochi, T.; Asano, K.; Tobe, R.; Mihara, H.; Nemoto, M.; Inagaki, K.; Tamura, T. A non-radioactive assay for selenophosphate synthetase activity using recombinant pyruvate pyrophosphate dikinase from Thermus thermophilus HB8 (2016), Biosci. Biotechnol. Biochem., 80, 1970-1972.
[Mariotti 2015] Mariotti, M.; Santesmasses, D.; Capella-Gutierrez, S.; Mateo, A.; Arnan, C.; Johnson, R.; D'Aniello, S.; Yim, S.H.; Gladyshev, V.N.; Serras, F.; Corominas, M.; Gabaldon, T.; Guigo, R. Evolution of selenophosphate synthetases: emergence and relocation of function through independent duplications and recurrent subfunctionalization (2015), Genome Res., 25, 1256-1267.
[Preobrazhenskaya 2013] Preobrazhenskaya, Y.V.; Stenko, A.I.; Shvarts, M.V.; Lugovtsev, V.Y. Binding stoichiometry of a recombinant selenophosphate synthetase with one synonymic substitution E197D to a fluorescent nucleotide analog of ATP, TNP-ATP (2013), J. Amino Acids, 2013, 983565.
[Fuessl 2014] Fuessl, M.; Reinders, J.; Oefner, P.J.; Heinze, J.; Schrempf, A. Selenophosphate synthetase in the male accessory glands of an insect without selenoproteins (2014), J. Insect Physiol., 71, 46-51.
[Li 2016] Li, G.; Liu, L.; Li, P.; Chen, L.; Song, H.; Zhang, Y. Gene expression profiling of selenophosphate synthetase 2 knockdown in Drosophila melanogaster (2016), Metallomics, 8, 354-365.
[Oudouhou 2017] Oudouhou, F.; Casu, B.; Dopgwa Puemi, A.S.; Sygusch, J.; Baron, C. Analysis of Novel interactions between components of the selenocysteine biosynthesis pathway, SEPHS1, SEPHS2, SEPSECS, and SECp43 (2017), Biochemistry, 56, 2261-2270 .
[Na 2018] Na, J.; Jung, J.; Bang, J.; Lu, Q.; Carlson, B.A.; Guo, X.; Gladyshev, V.N.; Kim, J.; Hatfield, D.L.; Lee, B.J. Selenophosphate synthetase 1 and its role in redox homeostasis, defense and proliferation (2018), Free Radic. Biol. Med., 127, 190-197 .
[Scortecci 2020] Scortecci, J.F.; Serrao, V.H.B.; Fernandes, A.F.; Basso, L.G.M.; Gutierrez, R.F.; Araujo, A.P.U.; Neto, M.O.; Thiemann, O.H. Initial steps in selenocysteine biosynthesis The interaction between selenocysteine lyase and selenophosphate synthetase (2020), Int. J. Biol. Macromol., 156, 18-26 .
[da Silva 2020] da Silva, M.T.A.; Silva, I.R.E.; Faim, L.M.; Bellini, N.K.; Pereira, M.L.; Lima, A.L.; de Jesus, T.C.L.; Costa, F.C.; Watanabe, T.F.; Pereira, H.D.; Valentini, S.R.; Zanelli, C.F.; Borges, J.C.; Dias, M.V.B.; da Cunha, J.P.C.; Mittra, B.; Andrews, N.W.; Thiemann, O.H. Trypanosomatid selenophosphate synthetase structure, function and interaction with selenocysteine lyase (2020), PLoS Negl. Trop. Dis., 14, e0008091 .
[McAllister 2017] McAllister, K.N.; Bouillaut, L.; Kahn, J.N.; Self, W.T.; Sorg, J.A. Using CRISPR-Cas9-mediated genome editing to generate C. difficile mutants defective in selenoproteins synthesis (2017), Sci. Rep., 7, 14672 .